Target: MAPK8IP3
Organism: Homo sapiens
Identifier: Q9UPT6
Protein name: C-Jun-amino-terminal kinase-interacting protein 3

Regulation collected from pathway and interaction resources:
1. MAPK8 (Mitogen-activated protein kinase 8) activates MAPK8IP3 [Adhesome, ELM, HINT, HPRD, HPRD-phos, KEGG, PhosphoPoint, SIGNOR, Wang, iPTMnet; PMID 10490659, 10523642, 10592173, 10629060, 11024282, 11749722, 12189133, 23047924, 26538579, 16141199, 15767678]
2. MAPK9 (Mitogen-activated protein kinase 9) activates MAPK8IP3 [HINT, HPRD, PhosphoPoint, SIGNOR, Wang, iPTMnet; PMID 10523642, 10629060, 11024282, 12189133, 15767678]
3. MAPK10 (Mitogen-activated protein kinase 10) activates MAPK8IP3 [HINT, HPRD, PhosphoPoint, SIGNOR, Wang, iPTMnet; PMID 10523642, 10629060, 12189133, 15767678]
4. MAP2K1 (Dual specificity mitogen-activated protein kinase kinase 1) acts on MAPK8IP3 [HPRD, PhosphoPoint; PMID 10523642, 11044439]
5. MAP2K7 (Dual specificity mitogen-activated protein kinase kinase 7) acts on MAPK8IP3 [HPRD, KEGG, PhosphoPoint, Wang; PMID 10629060, 12189133]
6. PTK2 (Focal adhesion kinase 1) acts on MAPK8IP3 [Adhesome, HPRD, PhosphoPoint, Wang; PMID 12226752, 16141199]
7. RAF1 (RAF proto-oncogene serine/threonine-protein kinase) acts on MAPK8IP3 [HPRD, PhosphoPoint; PMID 10523642, 11044439]
8. ROCK1 (Rho-associated protein kinase 1) activates MAPK8IP3 [PhosphoSite, SIGNOR, dbPTM, iPTMnet; PMID 19036714, 15767678]
9. MAP2K4 (Dual specificity mitogen-activated protein kinase kinase 4) acts on MAPK8IP3 [HPRD, KEGG, PhosphoPoint, Wang; PMID 12189133]
10. MAP3K11 (Mitogen-activated protein kinase kinase kinase 11) acts on MAPK8IP3 [HPRD, KEGG, PhosphoPoint, Wang; PMID 10629060]
11. MAP3K5 (Mitogen-activated protein kinase kinase kinase 5) activates MAPK8IP3 [HPRD, PhosphoPoint, Wang; PMID 12189133]
12. SRC (Proto-oncogene tyrosine-protein kinase Src) activates MAPK8IP3 [Adhesome, Wang; PMID 12226752]
13. Signalling regulators without a cited paper, each acts on MAPK8IP3: MAP3K1 [KEGG, PhosphoPoint, Wang]
14. Phosphorylation at Thr265 by MAPK10 [HPRD, KEA, SIGNOR; PMID 10523642, 15767678]; MAPK8 [HPRD, KEA, SIGNOR; PMID 10629060, 15767678]; MAPK9 [SIGNOR; PMID 15767678]
15. Phosphorylation at Thr275 by MAPK10 [HPRD, KEA, SIGNOR; PMID 10523642, 15767678]; MAPK8 [HPRD, KEA, SIGNOR; PMID 10629060, 15767678]; MAPK9 [SIGNOR; PMID 15767678]
16. Phosphorylation at Thr286 by MAPK10 [HPRD, KEA, SIGNOR; PMID 10523642, 15767678]; MAPK8 [HPRD, KEA, SIGNOR; PMID 10629060, 15767678]; MAPK9 [SIGNOR; PMID 15767678]
17. Phosphorylation at Ser314 by ROCK1 [PhosphoSite, SIGNOR, dbPTM; PMID 15767678, 19036714]
18. Phosphorylation at Ser364 by ROCK1 [PhosphoSite, SIGNOR, dbPTM; PMID 15767678, 19036714]
19. Phosphorylation at Ser365 by ROCK1 [PhosphoSite, SIGNOR, dbPTM; PMID 15767678, 19036714]
20. Binding partners, no direction known: ARL4D [HPRD, SPIKE; PMID 16169070]; BCAR1 [Adhesome, Wang; PMID 16141199]; DCTN1 [HINT, InnateDB; PMID 19211056, 33961781]; KLC1 [HINT, HPRD, HuRI, InnateDB; PMID 11106729, 19211056]; LDLRAP1 [HuRI, IntAct; PMID 27107012, 32296183]; MAPK8IP1 [HINT, HPRD; PMID 10629060, 33961781, 16456539]; MAPK8IP2 [HINT, HPRD; PMID 10629060, 33961781]; MAPK8IP3 [HINT, HPRD; PMID 26919523, 38547289, 10629060]; RIC8A [HPRD, SPIKE; PMID 16169070]; SULT4A1 [HINT, HuRI, IntAct; PMID 33961781, 32296183]

Intercellular roles and location: intracellular, intracellular intercellular related
SignaLink pathways: Receptor tyrosine kinase